AHSG (Homo sapiens): relations recorded in Comparative Toxicogenomics Database
Pathway Commons computed the links between genes from records about chemicals. Many just mean that two genes share a chemical or a treatment in the cited papers.

AHSG has its state changed by ATOX1 [PMID 23896426, 32278528]; ATP7A [PMID 11350187, 14985339, 15467011, 15923132, 21336677, 23345593 and 5 more]; ATP7B [PMID 16549536, 23896426, 24368744, 24522273, 32278528]; CA1 [PMID 23720494, 23896426]; CLDN3 [PMID 23053666, 23896426]; CLDN4 [PMID 23053666, 23896426]; EGF [PMID 1502195, 23896426]; HSPA1B [PMID 16513158, 23896426]; IFNA1 [PMID 16005709, 23896426]; IFNA13 [PMID 16005709, 23896426]; IFNG [PMID 19306086, 23896426]; IL1A [PMID 1502195, 9278552, 23896426]; IL1B [PMID 1502195, 23896426]; IL6 [PMID 16513158, 20471814, 21333594, 23896426]; LEP [PMID 10965932, 23896426]; MCOLN1 [PMID 20864526, 23896426]; MIR182 [PMID 22045813, 23896426]; MIR183 [PMID 22045813, 23896426]; MIR96 [PMID 22045813, 23896426]; MTHFR [PMID 23896426, 24583748]; NBDY [PMID 23720494, 23896426]; NGB [PMID 19154338, 23896426]; OGA; PPCDC [PMID 23720494, 23896426]; PSEN1 [PMID 21239495, 23896426].
AHSG has its state changed by SCO1 [PMID 21563821, 23896426]; SCO2 [PMID 21563821, 23345593, 23896426]; SELENBP1 [PMID 23720494, 23896426]; SLC11A2 [PMID 19306086, 23896426]; SLC30A1 [PMID 18615482, 23896426]; SLC30A2 [PMID 17065149, 17126599, 17349999, 19494234, 19496757, 23896426]; SLC30A3 [PMID 17349999, 23896426]; SLC30A5 [PMID 17234632, 23896426]; SLC30A8 [PMID 16984975, 23896426]; SLC31A1 [PMID 23896426, 25594011, 32278528]; SLC31A2 [PMID 23896426, 24522273]; SLC39A1 [PMID 11301334, 12888280, 14525987, 15322118, 17126599, 23896426 and 1 more]; SLC39A4 [PMID 12801924, 14709598, 15322118, 17126599, 17202136, 23896426]; SLC39A6 [PMID 12839489, 17126599, 18272141, 23896426]; SLC39A8 [PMID 18390834, 23896426]; SLC8A1 [PMID 10329968, 23896426]; SMIM1 [PMID 23720494, 23896426]; TNF [PMID 7532385, 16513158, 19306086, 23896426]; TRPM7 [PMID 23896426, 30770447]; TRPV5 [PMID 23896426, 23968883]; TRPV6 [PMID 21146870, 23896426].
AHSG is affected by 2,3,7,8-tetrachlorodibenzodioxine [PMID 21570461, 22298810, 26159488, 26377647]; Copper; Gold [PMID 36057382]; N(alpha)-methyl-L-tryptophan [PMID 31054353]; Niacin [PMID 19405044]; Nicotinic acid [PMID 19405044]; O-methyleugenol [PMID 32234424]; Resveratrol [PMID 25311616]; Zinc deficiency; aflatoxin B1 [PMID 20106945, 22100608, 27153756]; all-trans-retinoic acid [PMID 23724009]; benzo[a]pyrene [PMID 19770486, 21715664, 27901495, 32234424]; bisphenol A [PMID 30903817]; bisphenol F [PMID 34186270]; copper(II) chloride [PMID 17211630]; copper(II) sulfate [PMID 19549813]; cyclosporin A [PMID 20106945, 25562108]; doxorubicin [PMID 29803840]; endosulfan [PMID 26159488]; enzyme inhibitor [PMID 23301498]; folic acid [PMID 21867686]; lead(0) [PMID 31636367]; methotrexate [PMID 24449571]; nickel atom; ozone [PMID 23033980].
AHSG is affected by paracetamol [PMID 22230336, 29067470]; perfluorononanoic acid [PMID 32588087]; perfluorooctane-1-sulfonic acid [PMID 36864359]; perfluorooctanoic acid [PMID 26879310, 34958885, 36214631]; phenobarbital [PMID 19159669]; quercetin [PMID 21632981]; silicon dioxide [PMID 25895662]; sodium arsenite [PMID 29301061, 37682722]; triclosan [PMID 30510588]; valproic acid [PMID 29154799]; vorinostat [PMID 27188386]; zoledronic acid [PMID 28871336].